# HrcA regulon

Organism: Burkholderia vietnamiensis G4
Source: RegPrecise 3
Regulator type: Transcription factor
Regulation mode: repressor
Size: 3 genes in 2 operons
Method: comparative genomics reconstruction; positions are relative to the first gene's start codon

Regulated operons:
- rpoH. Site: TTAGCACTCGGATTACGGGAGTGCTAA at -28 (score 7.6). Genes: rpoH (Bcep1808_2920): Heat shock response RNA polymerase sigma factor RpoH (Sigma 32).
- groS-groL. Site: TTAGCACTCGCTGCACGAGAGTGCTAA at -100 (score 7.9). Genes: groS (Bcep1808_0793): Heat shock protein 60 family co-chaperone GroES; groL (Bcep1808_0794): Heat shock protein 60 family chaperone GroEL.

Biological process: Heat shock response
Effector: Heat shock
Regulator family: HrcA
Regulator locus tag: Bcep1808_0706
Regulog: HrcA - Burkholderia
